Type: complex
Organism: Homo sapiens

Curated causal relations that act on it:
1. SSR1 (Translocon-associated protein subunit alpha) is a component of [this complex].
  Evidence (PMID 28218252; Homo sapiens): In eukaryotic cells, one-third of all proteins must be transported across or inserted into the endoplasmic reticulum (ER) membrane by the ER protein translocon. The translocon-associated protein (TRAP) complex is an integral component of the translocon, assisting the Sec61 protein-conducting channel by regulating signal sequence and transmembrane helix insertion in a substrate-dependent manner.
2. SSR2 (Translocon-associated protein subunit beta) is a component of [this complex].
  Evidence (PMID 28218252; Homo sapiens): In eukaryotic cells, one-third of all proteins must be transported across or inserted into the endoplasmic reticulum (ER) membrane by the ER protein translocon. The translocon-associated protein (TRAP) complex is an integral component of the translocon, assisting the Sec61 protein-conducting channel by regulating signal sequence and transmembrane helix insertion in a substrate-dependent manner.
3. SSR3 (Translocon-associated protein subunit gamma) is a component of [this complex].
  Evidence (PMID 28218252; Homo sapiens): In eukaryotic cells, one-third of all proteins must be transported across or inserted into the endoplasmic reticulum (ER) membrane by the ER protein translocon. The translocon-associated protein (TRAP) complex is an integral component of the translocon, assisting the Sec61 protein-conducting channel by regulating signal sequence and transmembrane helix insertion in a substrate-dependent manner.
4. SSR4 (Translocon-associated protein subunit delta) is a component of [this complex].
  Evidence (PMID 28218252; Homo sapiens): In eukaryotic cells, one-third of all proteins must be transported across or inserted into the endoplasmic reticulum (ER) membrane by the ER protein translocon. The translocon-associated protein (TRAP) complex is an integral component of the translocon, assisting the Sec61 protein-conducting channel by regulating signal sequence and transmembrane helix insertion in a substrate-dependent manner.

Regulated entity: TRAP complex
Identifier: SIGNOR-C577
Members: SSR4, SSR3, SSR1, SSR2